# FMO3 protein (gene FMO3, UniProt Q3SZW0, BMDBP02119)

Organism: Bos taurus
Type: enzyme
General function: Inorganic ion transport and metabolism

## Associated metabolites
NADPH; FAD